Organism: Homo sapiens
Source: CollecTRI2
Regulator class: candidate transcription cofactor
Content: signed links from curated resources and from text mining of abstracts (ExTRI2); counts in brackets are statements of an increase or a decrease

Activated targets (208):
- IKBKE: ExTRI2; PMID 21269273
- ABCB4: ExTRI2 (2 up, 0 down); PMID 24040792
- TBK1: ExTRI2 (2 up, 0 down); PMID 21269273, 28939760
- EDN1: ExTRI2 (2 up, 0 down); PMID 17148661, 28971844
- QPCT: ExTRI2; PMID 28739588, 23183267
- IRF3: ExTRI2 (3 up, 0 down); PMID 14739303, 28939760, 31818880
- PTH: ExTRI2 (3 up, 0 down); PMID 37337945
- CXCR4: ExTRI2 (3 up, 1 down); PMID 14691250, 27609457, 24747690, 29568908
- NOX4: ExTRI2; PMID 29507100
- ADORA2A: ExTRI2; PMID 17082635
- IL7R (interleukin 7 receptor): ExTRI2; PMID 24550492
- HMOX1: ExTRI2 (2 up, 1 down); PMID 15345139, 18768868, 26987064
- GRK5: ExTRI2; PMID 22389501
- SERPINE1: ExTRI2; PMID 29374150, 23558707
- HES1 (hes family bHLH transcription factor 1): ExTRI2, SIGNOR (4 up, 0 down); PMID 22056382
- PPARG: ExTRI2; PMID 26219821
- FCRL5: ExTRI2; PMID 27065451
- GJA3: ExTRI2; PMID 29507100
- IL18: ExTRI2 (3 up, 0 down); PMID 21693225, 21289055, 28243141
- PPBP: ExTRI2; PMID 16687566
- CALCA: ExTRI2; PMID 23462514
- RELB: ExTRI2 (4 up, 0 down); PMID 20923761, 20353939, 26219821, 22685599
- BST2: ExTRI2; PMID 31534044
- MIR29A: ExTRI2; PMID 20144951
- CXCR2: ExTRI2; PMID 29332242
- PTGS2: ExTRI2 (47 up, 6 down); PMID 16765938, 16982623, 17450217, 16687566, 15919917, 15456896, 25374129, 10415047 and 31 more
- IL2RA: ExTRI2; PMID 29045828
- MAP3K14: ExTRI2; PMID 26219821
- GLI1: ExTRI2 (2 up, 0 down); PMID 26603838
- CXCL12: ExTRI2 (3 up, 1 down); PMID 26002466, 20923761, 27418629
- MAF: ExTRI2; PMID 24345681
- IL17A: ExTRI2 (3 up, 0 down); PMID 30214937, 26968344
- TLR2: ExTRI2 (3 up, 0 down); PMID 35652821, 11867630, 15125785
- AGER: ExTRI2; PMID 24747690, 20231695
- NRP2: ExTRI2; PMID 36265554
- SIRPA: ExTRI2; PMID 23515050
- CERS6: ExTRI2; PMID 37230220
- NR1H3: ExTRI2; PMID 26219821
- CDKN2A: ExTRI2; PMID 28584022, 20152798
- TRPC1: ExTRI2 (2 up, 0 down); PMID 21618530
- BACE1: ExTRI2 (2 up, 0 down); PMID 36688823, 37284450
- IFNB1: ExTRI2 (4 up, 0 down); PMID 25057006, 32423021, 26085680, 15474016, 22511786
- NFKBIA (NFKB inhibitor alpha): ExTRI2 (9 up, 1 down); PMID 24489934, 17653853, 23028875, 19085995, 33523871, 17244613, 25550806, 35461299 and 4 more
- MUC2: ExTRI2; PMID 12237307
- MYLK3: ExTRI2; PMID 23817200, 29785049
- TNF: ExTRI2 (32 up, 5 down); PMID 14691250, 17525799, 33846227, 17675566, 24972324, 16818229, 14561702, 26896735 and 31 more
- ACE: ExTRI2 (3 up, 0 down); PMID 26699146, 22723444
- BCL2L1: ExTRI2 (7 up, 1 down); PMID 16709830, 17653853, 19488402, 10925251, 23588592, 15856023, 12365017
- EGF: ExTRI2; PMID 30844390
- MAPKAPK2: ExTRI2; PMID 18291711
- MTA2: ExTRI2; PMID 32816854
- CSF1: ExTRI2; PMID 17922812
- NLRP3: ExTRI2 (4 up, 0 down); PMID 35652821, 28243141, 36384135, 36404209
- EGLN1: ExTRI2; PMID 25635047
- F2RL3: ExTRI2; PMID 17339845
- CCND1: ExTRI2 (18 up, 2 down); PMID 16387740, 16987412, 16230390, 30726934, 22393466, 16498412, 36683218, 27443256 and 6 more
- EDA: ExTRI2; PMID 33594251
- FSCN1: ExTRI2 (2 up, 0 down); PMID 25105941
- SERPINE2: ExTRI2; PMID 16697375
- NQO1: ExTRI2; PMID 26219821
- LOX: ExTRI2 (4 up, 0 down); PMID 32446381
- IL10: ExTRI2 (3 up, 1 down); PMID 31552024, 23278479, 18760861, 28893954, 23939348
- F2RL1: ExTRI2; PMID 17339845
- AKT1: ExTRI2 (6 up, 0 down); PMID 17016640, 21587235, 21987722, 18443205, 16950795
- CHUK: ExTRI2 (2 up, 1 down); PMID 12023051, 26219821, 24215713
- IL34: ExTRI2; PMID 28973132
- TSLP: ExTRI2 (2 up, 0 down); PMID 17322906, 29220720
- MIR30B: ExTRI2; PMID 20144951
- CCND2: ExTRI2; PMID 14978074
- PLA2G4A: ExTRI2; PMID 20069553
- CCR3: ExTRI2 (4 up, 1 down); PMID 11694538, 16604092
- POLB: ExTRI2; PMID 26167925
- CCL5: ExTRI2 (5 up, 0 down); PMID 15609310, 16687566, 12829440, 12917470, 22954322, 12221085
- CSF2: ExTRI2 (4 up, 1 down); PMID 35769477, 26896735, 16687566, 27058114, 15723090, 12871851
- NPPA: ExTRI2 (2 up, 0 down); PMID 11381115, 12486112
- ISG15: ExTRI2; PMID 31534044
- SOCS3: ExTRI2; PMID 18854155, 36084327
- GCLM: ExTRI2; PMID 20159942
- IL17RB: ExTRI2; PMID 16428271
- RORC: ExTRI2; PMID 26968344
- TP73: ExTRI2; PMID 19763917
- IRF7: ExTRI2; PMID 14739303
- TNFSF12 (TNF superfamily member 12): ExTRI2 (2 up, 0 down); PMID 16887827
- MMP9 (matrix metallopeptidase 9): ExTRI2, TRRUST (14 up, 1 down); PMID 18600306, 20038310, 19074147, 20207476, 20463356, 31572058, 30726934, 27224551 and 5 more
- BIRC3: ExTRI2 (3 up, 0 down); PMID 20353939, 20062539
- VIM: ExTRI2; PMID 20350779
- IL32: ExTRI2; PMID 19228941
- TNFAIP3: ExTRI2 (2 up, 0 down); PMID 26219821, 34626855
- GP1BA: ExTRI2; PMID 23241410
- CXCL2: ExTRI2 (2 up, 0 down); PMID 14691250, 12387745
- RGS4: ExTRI2 (5 up, 0 down); PMID 19369446, 18260825
- AICDA: ExTRI2; PMID 28407558
- CXCL3: ExTRI2 (3 up, 0 down); PMID 14691250, 26657155
- JUNB: ExTRI2; PMID 23455325, 12221085
- IL4: ExTRI2 (2 up, 0 down); PMID 10725744, 25616105
- CHP1: ExTRI2; PMID 18158642
- CD28: ExTRI2; PMID 10092768
- GCLC (glutamate-cysteine ligase catalytic subunit): ExTRI2; PMID 20159942
- ESR1: ExTRI2; PMID 28306507
- PDGFB: ExTRI2; PMID 12940066
- TWIST1: ExTRI2 (2 up, 0 down); PMID 22253230, 28815582
- SCGB1A1: ExTRI2; PMID 17475880
- HEY1: ExTRI2; PMID 22056382
- IFNG: ExTRI2; PMID 18560378, 27450563
- EGLN3: ExTRI2; PMID 22948157
- NFKB2: ExTRI2; PMID 22685599
- GRIN2B: ExTRI2; PMID 19088076
- MAPK1: ExTRI2 (2 up, 1 down); PMID 11149911, 32765100, 34337053
- KDM6B: ExTRI2; PMID 28487543
- VEGFA: ExTRI2 (16 up, 0 down); PMID 25637316, 19766100, 24489934, 21985298, 19491262, 30885340, 12538767, 22848663 and 8 more
- CFLAR: ExTRI2; PMID 23588592
- UGT1A1: ExTRI2 (2 up, 0 down); PMID 27060662
- FASN: ExTRI2; PMID 32221968, 26219821
- MAP3K10: ExTRI2; PMID 21587235
- IL6: ExTRI2 (44 up, 2 down); PMID 23178494, 23906629, 17675566, 30699065, 31101940, 16687566, 19821485, 16011513 and 38 more
- CXCL5: ExTRI2 (3 up, 0 down); PMID 19491262, 16687566, 35769477, 32338995
- SLC2A1 (solute carrier family 2 member 1): ExTRI2 (3 up, 1 down); PMID 31447391, 18443205, 31618665, 21987722
- TBC1D4: ExTRI2; PMID 18443205
- MIR17HG: ExTRI2; PMID 20144951
- CASP8: ExTRI2; PMID 31606566
- NOS2: ExTRI2, TRRUST (15 up, 5 down); PMID 17478759, 15997236, 21465579, 15753535, 18490491, 25374129, 31552024, 10415047 and 11 more
- RPS6KA1: ExTRI2; PMID 18291711
- OPA1: GOA
- CYP3A4: ExTRI2; PMID 26219821
- MAP2K7: ExTRI2; PMID 11149911
- KDR: ExTRI2; PMID 37310763
- IL13: ExTRI2 (4 up, 0 down); PMID 25466256, 20406635
- JUN: ExTRI2 (4 up, 1 down); PMID 35563758, 23455325, 26946493
- MUC5AC: ExTRI2 (3 up, 0 down); PMID 15485666, 17237423
- CYP19A1: ExTRI2 (4 up, 0 down); PMID 19221050
- CCL28: ExTRI2; PMID 31557129
- USP14 (ubiquitin specific peptidase 14): ExTRI2; PMID 30550885
- GPX1: ExTRI2; PMID 26219821
- ZEB1: ExTRI2; PMID 20350779
- EPS8: ExTRI2; PMID 31497346
- APP: ExTRI2 (4 up, 1 down); PMID 36688823, 25253847, 26679863, 35083662
- PTX3: ExTRI2; PMID 25550806, 12221085
- PTEN: ExTRI2; PMID 14729949
- BMP2: ExTRI2; PMID 19414075
- LCN2: ExTRI2 (4 up, 0 down); PMID 21693225, 26219821, 21289055, 19546526
- AFP: ExTRI2; PMID 15466196
- ICAM1: ExTRI2 (22 up, 2 down); PMID 12645577, 17525799, 11483407, 16687566, 15557193, 11093788, 20574012, 29065968 and 10 more
- CXCL11: ExTRI2; PMID 17947699
- SGK1: ExTRI2; PMID 18586672
- CXCL9: ExTRI2 (2 up, 0 down); PMID 14691250, 17947699
- GJA1: ExTRI2; PMID 33747807, 29507100
- AMTN: ExTRI2; PMID 32980912
- MMP2: ExTRI2 (7 up, 0 down); PMID 20038310, 24489934, 32823550, 20207476, 30726934, 27224551, 16912916
- EGFR (epidermal growth factor receptor): ExTRI2; PMID 23455325
- CASP1: ExTRI2; PMID 28243141
- ABCA1: ExTRI2; PMID 16492740
- CLDN2: ExTRI2; PMID 23939348
- MIR125B1: ExTRI2; PMID 20144951
- CXCL8: ExTRI2, TRRUST (37 up, 5 down); PMID 12296854, 28428115, 16989899, 15939312, 24337575, 24755559, 18669446, 12388360 and 30 more
- FOSL1 (FOS like 1, AP-1 transcription factor subunit): ExTRI2; PMID 23455325
- MMP3: ExTRI2; PMID 25063530
- MYD88: ExTRI2; PMID 35652821
- PYCARD: ExTRI2; PMID 28243141
- SP7: ExTRI2; PMID 19414075
- CXCL10: ExTRI2 (4 up, 1 down); PMID 17970697, 17947699, 19929594, 22954322
- IRF5: ExTRI2 (4 up, 0 down); PMID 25326418, 28924041, 26085680, 25326420
- SCNN1A: ExTRI2 (3 up, 0 down); PMID 26385798, 15292220
- NOD2: ExTRI2 (2 up, 0 down); PMID 18284470, 35652821
- CCL4: ExTRI2; PMID 12387745
- NFKB1: ExTRI2; PMID 33523871, 30862497
- CXCL6 (C-X-C motif chemokine ligand 6): ExTRI2; PMID 29332242
- FGF10: ExTRI2; PMID 23558680
- MYC: ExTRI2; PMID 30726934, 12486112
- VCAM1: ExTRI2, TRRUST (11 up, 2 down); PMID 18600306, 20574012, 21073443, 16413924, 17669626, 16872805, 26906414, 12387745 and 1 more
- HMGB1: ExTRI2 (2 up, 0 down); PMID 28145460, 24747690
- MALAT1: ExTRI2; PMID 29631367
- EGR1 (early growth response 1): ExTRI2; PMID 11149911
- GRIN2A: ExTRI2; PMID 19088076
- CCL20: ExTRI2; PMID 16409294
- CD80: ExTRI2; PMID 20500684
- RELA: ExTRI2 (7 up, 0 down); PMID 24155403, 30699065, 19929594, 31572531, 25305131, 34546791, 30862497, 33523871 and 1 more
- XBP1: ExTRI2; PMID 27814504
- CD274: ExTRI2; PMID 35114597
- CXCL1: ExTRI2 (3 up, 1 down); PMID 19491262, 16687566, 35769477, 11406569, 21743871
- ABCB1: ExTRI2; PMID 29693201, 36799490
- MPO: ExTRI2 (3 up, 0 down); PMID 35315168, 23455711, 31488203
- YY1: ExTRI2 (2 up, 0 down); PMID 34310962
- CD79A: ExTRI2; PMID 25563500
- COPS5: ExTRI2; PMID 35114597
- CCL2: ExTRI2 (17 up, 0 down); PMID 23056550, 24489934, 28739588, 21737781, 27157387, 10415047, 16525037, 23183267 and 10 more
- IL16 (interleukin 16): ExTRI2; PMID 22564672
- FOS: ExTRI2 (5 up, 0 down); PMID 35563758, 19285436, 24386331, 12221085, 33081167, 15314185
- MIR130A: ExTRI2; PMID 20144951
- MCL1: ExTRI2; PMID 28815582
- DKK1: ExTRI2; PMID 17635998
- FOXP3: ExTRI2 (3 up, 3 down); PMID 19845758, 35966593, 29045828, 20064449, 27450563
- TNC: ExTRI2; PMID 10419501
- CCL27: ExTRI2; PMID 21993219
- TRAF1: ExTRI2; PMID 24600451
- F11R: ExTRI2 (2 up, 0 down); PMID 31004933
- MTOR: ExTRI2 (7 up, 0 down); PMID 18490760, 18413730, 30154412, 23395931, 23278479, 21559457
- IL1B: ExTRI2 (12 up, 4 down); PMID 24489934, 35254168, 35769477, 32750042, 17803913, 24801508, 30229813, 18819987 and 8 more
- MAP3K8: ExTRI2 (5 up, 0 down); PMID 15778223, 15199157, 22988300, 26215868, 19808894
- TRPC6: ExTRI2 (2 up, 0 down); PMID 21618530
- PLAU: ExTRI2 (6 up, 0 down); PMID 19097143, 15217951, 16912916, 28278500
- TRIM21: ExTRI2; PMID 29667579
- PDGFA: ExTRI2; PMID 24489934
- HIF1A: ExTRI2 (9 up, 0 down); PMID 19766100, 24489934, 25748049, 18432192, 35095479
- IRF1: ExTRI2 (3 up, 0 down); PMID 19541350, 18694960, 19929594
- BCL6: ExTRI2; PMID 20228272
- PLAUR: ExTRI2; PMID 10824110
- CX3CL1: ExTRI2; PMID 28739588
- RPS6KB1: ExTRI2 (3 up, 1 down); PMID 22848663, 19433583, 18952604

Repressed targets (89):
- ACLY (ATP citrate lyase): ExTRI2; PMID 32221968
- ACTB (actin beta): ExTRI2; PMID 19171122
- ADIPOQ (adiponectin, C1Q and collagen domain containing): ExTRI2 (0 up, 3 down); PMID 15351728, 19109202
- AQP2 (aquaporin 2): ExTRI2; PMID 18703515
- BCL2 (BCL2 apoptosis regulator): ExTRI2 (1 up, 1 down); PMID 16199534, 33426760, 14983030
- BDNF (brain derived neurotrophic factor): ExTRI2; PMID 24119288
- BNIP3 (BCL2 interacting protein 3): ExTRI2 (0 up, 2 down); PMID 16344406, 31566215
- CAV1 (caveolin 1): ExTRI2 (0 up, 2 down); PMID 31843541
- CBX5 (chromobox 5): ExTRI2; PMID 27367027
- CCL11 (C-C motif chemokine ligand 11): ExTRI2 (4 up, 4 down); PMID 16604092, 25336190, 35108061, 17108260, 30123215
- CCL8 (C-C motif chemokine ligand 8): ExTRI2; PMID 25526093
- CD44 (CD44 molecule (IN blood group)): ExTRI2, TRRUST (1 up, 2 down); PMID 18600306, 30726934, 20569972
- CD74 (CD74 molecule): ExTRI2 (1 up, 1 down); PMID 20569972
- CD86 (CD86 molecule): ExTRI2 (1 up, 1 down); PMID 20500684, 20569972
- CD99 (CD99 molecule (Xg blood group)): ExTRI2; PMID 22083306
- CDH1 (cadherin 1): ExTRI2 (0 up, 2 down); PMID 30306207, 20350779
- CDKN1A (cyclin dependent kinase inhibitor 1A): ExTRI2 (3 up, 11 down); PMID 17016640, 19243472, 27824003, 19196987, 23028875, 21130124, 30726934, 17123945
- CEBPB (CCAAT enhancer binding protein beta): ExTRI2; PMID 26002466
- COMT (catechol-O-methyltransferase): SIGNOR (0 up, 3 down); PMID 19291302
- CTNNB1 (catenin beta 1): ExTRI2; PMID 24799533
- CYP1B1 (cytochrome P450 family 1 subfamily B member 1): ExTRI2 (0 up, 2 down); PMID 14633691
- CYP2E1 (cytochrome P450 family 2 subfamily E member 1): ExTRI2; PMID 26219821
- DDIT3 (DNA damage inducible transcript 3): ExTRI2 (1 up, 1 down); PMID 16283526
- DLG4 (discs large MAGUK scaffold protein 4): ExTRI2; PMID 36688823
- DUSP1 (dual specificity phosphatase 1): ExTRI2; PMID 23871663
- ETS1 (ETS proto-oncogene 1, transcription factor): ExTRI2 (1 up, 1 down); PMID 24929000, 32435511
- FAF1 (Fas associated factor 1): ExTRI2; PMID 28030825
- FASLG (Fas ligand): ExTRI2; PMID 17123945
- FN1 (fibronectin 1): ExTRI2 (1 up, 1 down); PMID 19171122, 25797437
- FOXO3 (forkhead box O3): ExTRI2 (0 up, 3 down); PMID 21911455, 24950290, 20213318
- GAB2 (GRB2 associated binding protein 2): ExTRI2; PMID 26657155
- GADD45A (growth arrest and DNA damage inducible alpha): ExTRI2 (2 up, 8 down); PMID 16283526, 15721278, 17116751, 30177839
- GADD45B (growth arrest and DNA damage inducible beta): ExTRI2 (1 up, 1 down); PMID 16283526
- GAS6 (growth arrest specific 6): ExTRI2 (1 up, 2 down); PMID 28815582, 31903163, 35810590
- GNRH1 (gonadotropin releasing hormone 1): ExTRI2 (0 up, 2 down); PMID 23636330, 24158306
- HDAC1 (histone deacetylase 1): ExTRI2; PMID 16374504, 17656318
- HGF (hepatocyte growth factor): ExTRI2 (1 up, 3 down); PMID 25762184, 35810590, 26621452
- HMGCL (3-hydroxy-3-methylglutaryl-CoA lyase): ExTRI2; PMID 36923932
- HOTAIR (HOX transcript antisense RNA): ExTRI2 (1 up, 1 down); PMID 27367027
- HTT (huntingtin): ExTRI2; PMID 19488402, 26106822, 37553253
- IL12B (interleukin 12B): ExTRI2 (1 up, 2 down); PMID 18490491, 32209697, 28893954
- IL1A (interleukin 1 alpha): ExTRI2 (1 up, 1 down); PMID 20347815, 19962981, 28145460, 12221085
- IL2 (interleukin 2): ExTRI2 (3 up, 1 down); PMID 16818229, 10553070
- IRS1 (insulin receptor substrate 1): ExTRI2 (1 up, 2 down); PMID 33303821, 31569855, 17446166, 20541543
- ITGB1 (integrin subunit beta 1): ExTRI2; PMID 19171122
- KCND2 (potassium voltage-gated channel subfamily D member 2): ExTRI2; PMID 21252158
- KCNIP2 (potassium voltage-gated channel interacting protein 2): ExTRI2; PMID 21252158
- KIF11 (kinesin family member 11): ExTRI2; PMID 17939994
- MAPK8 (mitogen-activated protein kinase 8): ExTRI2 (2 up, 3 down); PMID 32019925, 15026320, 12839879, 20728221, 18704119, 35563758
- MDM2 (MDM2 proto-oncogene): ExTRI2 (1 up, 1 down); PMID 12124178, 23032264
- MLC1 (modulator of VRAC current 1): ExTRI2; PMID 25502110
- MYOD1 (myogenic differentiation 1): ExTRI2; PMID 21130124
- MYOG (myogenin): ExTRI2; PMID 21130124
- NKX2-1 (NK2 homeobox 1): ExTRI2; PMID 23784082
- NOS3 (nitric oxide synthase 3): ExTRI2; PMID 25652452
- NOX1 (NADPH oxidase 1): ExTRI2 (1 up, 1 down); PMID 31901951, 29957360
- NR3C1 (nuclear receptor subfamily 3 group C member 1): ExTRI2 (0 up, 2 down); PMID 28785063
- PCNA (proliferating cell nuclear antigen): ExTRI2; PMID 19171122
- PFKFB3 (6-phosphofructo-2-kinase/fructose-2,6-biphosphatase 3): ExTRI2; PMID 27585591
- POMC (proopiomelanocortin): ExTRI2 (1 up, 1 down); PMID 20097762, 34495743
- POSTN (periostin): ExTRI2; PMID 33203721
- PTGES (prostaglandin E synthase): ExTRI2 (0 up, 2 down); PMID 31843541
- RAB7B (RAB7B, member RAS oncogene family): ExTRI2; PMID 32949647
- REG1B (regenerating family member 1 beta): ExTRI2; PMID 31552024
- RIPK1 (receptor interacting serine/threonine kinase 1): ExTRI2; PMID 32027418
- RUNX2 (RUNX family transcription factor 2): ExTRI2 (1 up, 1 down); PMID 19414075, 29301759
- SHH (sonic hedgehog signaling molecule): ExTRI2; PMID 27609457
- SLC1A2 (solute carrier family 1 member 2): ExTRI2 (1 up, 2 down); PMID 34310962, 15660126
- SLC2A4 (solute carrier family 2 member 4): ExTRI2 (2 up, 3 down); PMID 33850540, 30729535, 18443205, 31618665
- SMAD7 (SMAD family member 7): ExTRI2 (1 up, 1 down); PMID 26859364, 26621452
- SMURF1 (SMAD specific E3 ubiquitin protein ligase 1): ExTRI2; PMID 26621452
- SNCA (synuclein alpha): ExTRI2; PMID 37199240
- SOD2 (superoxide dismutase 2): ExTRI2 (1 up, 1 down); PMID 31901951, 26219821
- SOX9 (SRY-box transcription factor 9): ExTRI2; PMID 18163512
- STAT3 (signal transducer and activator of transcription 3): ExTRI2 (1 up, 1 down); PMID 22586032, 20227042
- STX4 (syntaxin 4): ExTRI2; PMID 33526588
- STXBP1 (syntaxin binding protein 1): ExTRI2; PMID 36688823
- SULT1E1 (sulfotransferase family 1E member 1): ExTRI2; PMID 28797077
- TARDBP (TAR DNA binding protein): ExTRI2 (1 up, 2 down); PMID 38197897
- TGFB1 (transforming growth factor beta 1): ExTRI2 (2 up, 2 down); PMID 26621452, 20573155, 26946493, 16317067
- THBD (thrombomodulin): ExTRI2 (0 up, 4 down); PMID 25039491
- TIMP1 (TIMP metallopeptidase inhibitor 1): ExTRI2; PMID 16912916
- TLR9 (toll like receptor 9): ExTRI2; PMID 26339055
- TNFRSF14 (TNF receptor superfamily member 14): ExTRI2; PMID 29207641
- TNFRSF21 (TNF receptor superfamily member 21): ExTRI2; PMID 29207641
- TP53 (tumor protein p53): ExTRI2, TRRUST (3 up, 11 down); PMID 24006445, 19243472, 20145131, 27824003, 28584022, 14983030, 18607537, 30478303 and 1 more
- TP53I3 (tumor protein p53 inducible protein 3): ExTRI2; PMID 24006445
- TP63 (tumor protein p63): ExTRI2; PMID 23589370
- TSC1 (TSC complex subunit 1): ExTRI2 (1 up, 4 down); PMID 17693255, 18413730, 18949383, 18291711, 24135021

Targets with no sign in the literature, given a positive sign by the database's default rules (47):
- RUNX3 (RUNX family transcription factor 3): ExTRI2; PMID 37468506
- SNAP23 (synaptosome associated protein 23): ExTRI2; PMID 37736882
- B2M (beta-2-microglobulin): ExTRI2; PMID 12221085
- CD24 (CD24 molecule): ExTRI2; PMID 30726934
- MYLK (myosin light chain kinase): ExTRI2; PMID 25502110
- POU5F1 (POU class 5 homeobox 1): ExTRI2; PMID 27196761
- IGKV1-27 (immunoglobulin kappa variable 1-27): ExTRI2; PMID 17709380
- FOXO1 (forkhead box O1): ExTRI2; PMID 23123054
- NFAT5 (nuclear factor of activated T cells 5): ExTRI2; PMID 24043824
- MAP3K1 (mitogen-activated protein kinase kinase kinase 1): ExTRI2; PMID 35476515
- MAPK3 (mitogen-activated protein kinase 3): ExTRI2; PMID 22988300
- ITGAE (integrin subunit alpha E): ExTRI2; PMID 37468506
- ASB8 (ankyrin repeat and SOCS box containing 8): ExTRI2; PMID 31009856
- KRT5 (keratin 5): ExTRI2; PMID 32369672
- MTDH (metadherin): ExTRI2; PMID 25849741
- DOK1 (docking protein 1): ExTRI2; PMID 16705178
- TOP2A (DNA topoisomerase II alpha): ExTRI2; PMID 36799490
- EOMES (eomesodermin): ExTRI2; PMID 37468506
- CDKN1B (cyclin dependent kinase inhibitor 1B): ExTRI2; PMID 30726934
- PKM (pyruvate kinase M1/2): ExTRI2; PMID 25748049
- NANOG (Nanog homeobox): ExTRI2; PMID 27196761
- CD8A (CD8 subunit alpha): ExTRI2; PMID 37468506
- ARID1A (AT-rich interaction domain 1A): ExTRI2; PMID 36435834
- PRAP1 (proline rich acidic protein 1): ExTRI2; PMID 19165610
- BCL10 (BCL10 immune signaling adaptor): ExTRI2; PMID 29649481
- CD69 (CD69 molecule): ExTRI2; PMID 37468506
- IL33 (interleukin 33): ExTRI2; PMID 26793709
- NFKBIB (NFKB inhibitor beta): ExTRI2; PMID 26826115
- SNAI2 (snail family transcriptional repressor 2): ExTRI2; PMID 27196761
- MAP1LC3B (microtubule associated protein 1 light chain 3 beta): ExTRI2; PMID 27073433
- FAS (Fas cell surface death receptor): ExTRI2; PMID 12221085
- ARFIP2 (ARF interacting protein 2): ExTRI2; PMID 26296658
- ERCC1 (ERCC excision repair 1, endonuclease non-catalytic subunit): ExTRI2; PMID 36799490
- SNAI1 (snail family transcriptional repressor 1): ExTRI2; PMID 23069812, 27196761
- ARL6IP5 (ARF like GTPase 6 interacting protein 5): ExTRI2; PMID 24628733
- NAA10 (N-alpha-acetyltransferase 10, NatA catalytic subunit): ExTRI2; PMID 19716809
- SOX2 (SRY-box transcription factor 2): ExTRI2; PMID 27196761
- AHR (aryl hydrocarbon receptor): ExTRI2; PMID 31488203
- MAP4K4 (mitogen-activated protein kinase kinase kinase kinase 4): ExTRI2; PMID 18443205
- BCL2A1 (BCL2 related protein A1): ExTRI2; PMID 16498412
- ARID5A (AT-rich interaction domain 5A): ExTRI2; PMID 32209697
- NOTCH2 (notch receptor 2): ExTRI2; PMID 23589286
- HSP90AA1 (heat shock protein 90 alpha family class A member 1): ExTRI2; PMID 25652452
- IL11 (interleukin 11): ExTRI2; PMID 12221085
- BECN1 (beclin 1): ExTRI2; PMID 27073433
- GUCY1A1 (guanylate cyclase 1 soluble subunit alpha 1): ExTRI2; PMID 32374672
- CCL3 (C-C motif chemokine ligand 3): ExTRI2; PMID 20494824

Regulator: IKBKB (inhibitor of nuclear factor kappa B kinase subunit beta)
